# T-box(Ile) regulon

Organism: Bacillus clausii KSM-K16
Source: RegPrecise 3
Regulator type: RNA regulatory element
Size: 1 genes in 1 operons
Method: comparative genomics reconstruction; positions are relative to the first gene's start codon

Regulated operons:
- ileS. Element: GTTAAAAACAAGGAT... at -291 (score 88.7). Genes: ileS (ABC2342): Isoleucyl-tRNA synthetase (EC 6.1.1.5).

Biological process: Amino acid metabolism
Effector: Ile-tRNA
Regulator family: RF00230
Regulog: T-box(Ile) - Bacillales
